DST
Type: protein
Organism: Homo sapiens
Identifier: Q03001
Protein name: Dystonin

Curated causal relations that act on it:
IRF1 (Interferon regulatory factor 1) represses the expression of DST by transcriptional regulation.
  Evidence (PMID 15560761; Homo sapiens): Transient transfection studies with BPAG1 promoter-luciferase reporter gene plasmids and IRF1 and IRF2 expression plasmids revealed that IRF1 and IRF2 directly down-regulated BPAG1 gene transcription in cultured normal human epidermal keratinocytes.

IRF2 (Interferon regulatory factor 2) represses the expression of DST by transcriptional regulation (indirect).
  Evidence (PMID 15560761; Homo sapiens): Transient transfection studies with BPAG1 promoter-luciferase reporter gene plasmids and IRF1 and IRF2 expression plasmids revealed that IRF1 and IRF2 directly down-regulated BPAG1 gene transcription in cultured normal human epidermal keratinocytes.